A KEGG ortholog group

Reactions catalysed
* S-(Indolylmethylthiohydroximoyl)-L-cysteine + H2O <=> Indolylmethylthiohydroximate + Pyruvate + Ammonia (R08170)
* S-(Phenylacetothiohydroximoyl)-L-cysteine + H2O <=> Phenylacetothiohydroximate + Pyruvate + Ammonia (R08654)
* S-(Hydroxyphenylacetothiohydroximoyl)-L-cysteine + H2O <=> p-Hydroxyphenylacetothiohydroximate + Pyruvate + Ammonia (R08660)
* S-(4-Methylthiobutylthiohydroximoyl)-L-cysteine + H2O <=> 4-Methylthiobutylthiohydroximate + Pyruvate + Ammonia (R08667)
* S-Alkyl-thiohydroximate + H2O <=> Thiohydroximic acid + Pyruvate + Ammonia (R08686)

Pathways
* Glucosinolate biosynthesis (map00966)
* Metabolic pathways (map01100)
* Biosynthesis of secondary metabolites (map01110)
* 2-Oxocarboxylic acid metabolism (map01210)

Modules
* Glucosinolate biosynthesis, tryptophan => glucobrassicin (M00370)
* Glucosinolate biosynthesis, homomethionine => glucoiberverin / dihomomethionine => glucoerucin (M01064)

Functional classification
* KEGG Orthology (KO) > Brite Hierarchies > Protein families: metabolism > Amino acid related enzymes
* Amino acid related enzymes > Aminotransferase (transaminase) > Others

The ortholog described above: S-alkyl-thiohydroximate lyase SUR1
KEGG ortholog K11819
Symbol: SUR1, RTY
EC: 4.4.1.-

Genes in model organisms
* Arabidopsis thaliana (thale cress): SUR1

References
* Mikkelsen MD et al. Arabidopsis mutants in the C-S lyase of glucosinolate biosynthesis establish a critical role for indole-3-acetaldoxime in auxin homeostasis. Plant J 37:770-7 (2004) doi:10.1111/j.1365-313x.2004.02002.x
